Organism: Homo sapiens

Regulation collected from pathway and interaction resources:
- Signalling regulators without a cited paper, each activates [this gene product]: PARP1 [Wang]
- AR (Androgen receptor) regulates transcription of [this gene product] [HTRIdb; PMID 20610535]
- FOXP3 (Forkhead box protein P3) regulates transcription of [this gene product] [HTRIdb; PMID 20554955]
- Binding partners, no direction known: AGTR2 [HPRD, Lit-BM-17; PMID 15123706]; SKP1 [HINT, HuRI; PMID 33961781]

Intercellular roles and location: ecm, intracellular, plasma membrane, transmembrane, transmembrane predicted

Target: MTUS1
Identifier: Q9ULD2
Protein name: Microtubule-associated tumor suppressor 1